Cysteine Metabolism in Escherichia coli IAI1
Subsystem of iECIAI1_1343, a genome-scale metabolic model of Escherichia coli IAI1. It holds 15 reactions and 25 genes.
The model file names no subsystems; reactions are grouped by the subsystem or pathway that their identifiers have in BiGG, VMH, KEGG or MetaCyc, so a group may be only a fragment of its pathway.

1. Sulfate adenyltransferase (SADT2), EC 2.7.7.4
   ATP C10H12N5O13P3 + GTP C10H12N5O14P3 + H2O + Sulfate -> Adenosine 5'-phosphosulfate + GDP C10H12N5O11P2 + Phosphate + Diphosphate  (cytosol)
   Genes: cysN and cysD

2. Adenylyl-sulfate kinase (ADSK), EC 2.7.1.25
   Adenosine 5'-phosphosulfate + ATP C10H12N5O13P3 -> ADP C10H12N5O10P2 + H+ + 3'-Phosphoadenylyl sulfate  (cytosol)
   Genes: cysC

3. Phosphoadenylyl-sulfate reductase (thioredoxin) (PAPSR), EC 1.8.4.8
   3'-Phosphoadenylyl sulfate + Reduced thioredoxin -> 2 H+ + Adenosine 3',5'-bisphosphate + Sulfite + Oxidized thioredoxin  (cytosol)
   Genes: (cysH and trxC) or (cysH and trxA)

4. 3',5'-bisphosphate nucleotidase (BPNT), EC 3.1.3.7, 3.1.3.97
   H2O + Adenosine 3',5'-bisphosphate -> AMP C10H12N5O7P + Phosphate  (cytosol)
   Genes: cysQ

5. Sulfite reductase (NADPH2) (SULR), EC 1.8.1.2
   5 H+ + 3 NADPH + Sulfite -> 3 H2O + Hydrogen sulfide + 3 NADP+  (cytosol)
   Genes: cysI and cysJ

6. Cysteine synthase (CYSS), EC 2.5.1.47, 2.5.1.65
   O-Acetyl-L-serine + Hydrogen sulfide -> Acetate + L-Cysteine + H+  (cytosol)
   Genes: cysK or cysM

7. Cysteine Desulfhydrase (CYSDS), EC 4.4.1.28, 4.4.1.8, 4.4.1.1
   L-Cysteine + H2O -> Hydrogen sulfide + Ammonium + Pyruvate  (cytosol)
   Genes: tnaA or metC

8. Phosphoadenylyl-sulfate reductase (glutaredoxin) (PAPSR2), EC 1.8.4.8
   Glutaredoxin (reduced) + 3'-Phosphoadenylyl sulfate -> Glutaredoxin (oxidized) + 2 H+ + Adenosine 3',5'-bisphosphate + Sulfite  (cytosol)
   Genes: (cysH and grxA) or (cysH and grxB) or (cysH and ydhD) or (cysH and grxC)

9. Serine O-acetyltransferase (SERAT), EC 2.3.1.30
   Acetyl-CoA + L-Serine <-> O-Acetyl-L-serine + CoA  (cytosol)
   Genes: cysE

10. O-acetyl-L-serine sulfhydrylase (SLCYSS), EC 2.5.1.47
   O-Acetyl-L-serine + Thiosulfate -> Acetate + S-Sulfo-L-cysteine  (cytosol)
   Genes: cysM

11. S-sulfo-L-cysteine sulfite lyase (SCYSSL)
   2 Reduced glutathione + S-Sulfo-L-cysteine -> L-Cysteine + Oxidized glutathione + H+ + Sulfite  (cytosol)

12. Alanyl aminopeptidase (cys-gly) (AMPTASECG), EC 3.4.11.2, 3.4.13.18, 3.4.11.23, 3.4.11.1, 3.4.13.-
   Cys Gly C5H10N2O3S + H2O -> L-Cysteine + Glycine  (cytosol)
   Genes: pepD or pepN or pepA or pepB

13. D-cysteine desulfhydrase (CYSDDS), EC 4.4.1.15
   D-Cysteine + H2O -> Hydrogen sulfide + Ammonium + Pyruvate  (cytosol)
   Genes: yedO

14. L-cysteine sulfinic acid desulfurase (CYSSADS), EC 4.1.1.12, 4.4.1.1
   3-Sulfino-L-alanine + 2 H+ -> L-Alanine + Sulfur dioxide  (cytosol)
   Genes: csdA

15. 3-mercaptopyruvate sulfurtransferase (MCPST), EC 2.8.1.2
   Hydrogen cyanide + Mercaptopyruvate -> H+ + Pyruvate + Thiocyanate  (cytosol)
   Genes: sseA